Organism: Homo sapiens
Source: DisGeNet, disease

Members (26):
- ALB, AMPD1, ARG1, CPT2, CRPPA, CSF3, CTSB, EIF2AK4, FABP3, HINT1, HMGCR, HTR3B, HTR7, IL1B, INS, MAOA, MEGF10, MICU1, PPARA, PYGM, RAPSN, SLCO1B1, SMAD4, TGFB1, TNNI2, TTN

Category: Myopathy